RHEA:71491: a 6-(alpha-D-glucosaminyl)-1-(1,2-diacyl-sn-glycero-3-phospho)-1D-myo-inositol(in) = a 6-(alpha-D-glucosaminyl)-1-(1,2-diacyl-sn-glycero-3-phospho)-1D-myo-inositol(out)

Left side:
- a 6-(alpha-D-glucosaminyl)-1-(1,2-diacyl-sn-glycero-3-phospho)-1D-myo-inositol [6-(α-D-glucosaminyl)-1-phosphatidyl-1D-myo-inositol zwitterion] (inside): CHEBI:57997; formula C17H28NO17PR2, charge 0; SMILES *C(=O)OC[C@H](COP(=O)([O-])O[C@@H]1[C@H](O)[C@H](O)[C@@H](O)[C@H](O)[C@H]1O[C@H]1O[C@H](CO)[C@@H](O)[C@H](O)[C@H]1[NH3+])OC(*)=O
Right side:
- a 6-(alpha-D-glucosaminyl)-1-(1,2-diacyl-sn-glycero-3-phospho)-1D-myo-inositol [6-(α-D-glucosaminyl)-1-phosphatidyl-1D-myo-inositol zwitterion] (outside): CHEBI:57997; formula C17H28NO17PR2, charge 0; SMILES *C(=O)OC[C@H](COP(=O)([O-])O[C@@H]1[C@H](O)[C@H](O)[C@@H](O)[C@H](O)[C@H]1O[C@H]1O[C@H](CO)[C@@H](O)[C@H](O)[C@H]1[NH3+])OC(*)=O
Reaction SMILES (left to right): *C(=O)OC[C@]([H])(COP(=O)([O-])O[C@@H]1[C@H](O)[C@H](O)[C@@H](O)[C@H](O)[C@H]1O[C@H]1O[C@H](CO)[C@@H](O)[C@H](O)[C@H]1[NH3+])OC(*)=O>>*C(=O)OC[C@]([H])(COP(=O)([O-])O[C@@H]1[C@H](O)[C@H](O)[C@@H](O)[C@H](O)[C@H]1O[C@H]1O[C@H](CO)[C@@H](O)[C@H](O)[C@H]1[NH3+])OC(*)=O
Status: approved, transport across a membrane, chemically balanced.
General form of 1 reaction(s):
- 6-(alpha-D-glucosaminyl)-(1-octadecanoyl,2-(9Z)-octadecenoyl-sn-glycero-3-phospho)-1D-myo-inositol(in) = 6-(alpha-D-glucosaminyl)-(1-octadecanoyl,2-(9Z)-octadecenoyl-sn-glycero-3-phospho)-1D-myo-inositol(out) (RHEA:71495)

Enzymes curated in Swiss-Prot (6 proteins, 6 organisms):
- Homo sapiens (Human): CLPTM1L, Lipid scramblase CLPTM1L (Q96KA5; experimental; PMID:35344438)
- Bos taurus (Bovine): CLPTM1L, Lipid scramblase CLPTM1L (A2VE61; by similarity)
- Danio rerio (Zebrafish) (Brachydanio rerio): clptm1l, Lipid scramblase CLPTM1L (Q6DHU1; by similarity)
- Gallus gallus (Chicken): CLPTM1L, Lipid scramblase CLPTM1L (Q5ZKJ0; by similarity)
- Mus musculus (Mouse): Clptm1l, Lipid scramblase CLPTM1L (Q8BXA5; by similarity)
- Pongo abelii (Sumatran orangutan) (Pongo pygmaeus abelii): CLPTM1L, Lipid scramblase CLPTM1L (Q5R7B1; by similarity)

Literature: PMID:35344438
